MNXR94824: D Glycerate 2 phosphate transport inout via proton symport

Reaction: PMF (MNXM01) [side 1] + (2R)-2-phosphoglycerate (MNXM275) [side 1] = PMF (MNXM01) [side 2] + (2R)-2-phosphoglycerate (MNXM275) [side 2]
Mass and charge balanced. Transport between compartments.
Compounds:
- PMF (MNXM01; mnx:PMF), H, charge 1, SMILES [H+]
- (2R)-2-phosphoglycerate (MNXM275; chebi:58289), C3H4O7P, charge -3, SMILES O=C([O-])[C@@H](CO)OP(=O)([O-])[O-]

The same reaction in each source database:
- BiGG 2PGt6 (D Glycerate 2 phosphate transport inout via proton symport): D-Glycerate 2-phosphate [cytosol] + H+ [cytosol] = H+ [extracellular] + D-Glycerate 2-phosphate [extracellular]
- ModelSEED rxn05474 (D-Glycerate 2-phosphate transport in/out via proton symport; 2PGt6): H+ [outside] + 2-Phospho-D-glycerate [outside] = H+ [inside] + 2-Phospho-D-glycerate [inside]
- ModelSEED rxn30226 (D-Glycerate 2-phosphate transport in/out via proton symport (extracellular to periplasm); 2PGt6ex; D-Glycerate 2-phosphate transport in/out via proton symport): H+ [inside] + 2-Phospho-D-glycerate [inside] = H+ [outside] + 2-Phospho-D-glycerate [outside]
- ModelSEED rxn30227 (D-Glycerate 2-phosphate transport in/out via proton symport (periplasm); 2PGt6pp; D-Glycerate 2-phosphate transport in/out via proton symport): H+ [outside] + 2-Phospho-D-glycerate [outside] = H+ [inside] + 2-Phospho-D-glycerate [inside]
